Mammals produce endogenous H2S through three enzymatic pathways: CBS, CSE, and 3-MST/CAT
Unlocking the gasotransmitter: hydrogen sulfide as a multitarget regulator in ischemia–reperfusion injury. Ye Chen, et al. Med Gas Res. 2026;16(3). PMC12935145, F2

Mammals produce endogenous H2S through three enzymatic pathways: CBS, CSE, and 3-MST/CAT.Multiple enzymatic and non-enzymatic biochemical pathways are involved in the formation of sulfur metabolite. Sulfur catabolism leads to the metabolic end products sulfate and thiosulfate through the mitochondrial H2S oxidation pathway. Created with Microsoft PowerPoint 2021. 3-MP: 3-Mercaptopyruvate; 3-MST: 3-mercaptopyruvate sulfur transferase; CAT: cysteine aminotransferase; CBS: cystathionine β-synthase; CSE: cystathionine γ-lyase; DAO: D-aminoacid oxidase; H2S: hydrogen sulfide; Hcy: cysteine and homocysteine; S2O32−: thiosulfate; SO42−: sulfate; SO: sulfite oxidase; TST: thiosulfate sulfur transferase

Text mining of the figure suggests these Homo sapiens genes: DAO, CBS, CAT, TST, HEY
